tributyltinisothiocyanate
Homo sapiens, Comparative Toxicogenomics Database, MeSH C081201

Tributyltinisothiocyanate results in decreased expression of protein:
- ACTB, ALDOA, ANXA2, ANXA5, CCDC154, CCT3, CD44, CD70, DES, EEF1A1, ENO1, FLNA, GAPDH, HSP90AA1, HSP90AB1, HSPA2, HSPA8, LDHB, NAMPT, NME1, NME2, PFN1, PKM, PRDX1, STMN1, TPM4, TUBA1A, USP17L1, VIM, YWHAB, YWHAQ, ZFAND3 (PMID 31634547)

Tributyltinisothiocyanate results in increased expression of protein:
- CALR, HNRNPA2B1, HSPA5, KRT10, MSN, NPM1, PDIA6, TUBB1 (PMID 31634547)

Interactions in context:
- [Tretinoin co-treated with tributyltinisothiocyanate] results in decreased expression of VIM mRNA (PMID 31634547)
- Tretinoin promotes the reaction [tributyltinisothiocyanate results in decreased expression of VIM protein] (PMID 31634547)
